MNXR192370: (S)-2-hydroxy-2-phenylacetate,tetrahydrobiopterin:oxygen oxidoreductase (4-hydroxylating)

Reaction: 4a-Hydroxy-5,6,7,8-tetrahydropteridine (MNXM1096346) + (S)-4-hydroxymandelate (MNXM1301) = 5,6,7,8-tetrahydropteridine (MNXM1371545) + (S)-mandelate (MNXM726677) + O2 (MNXM735438)
Not balanced or not checked.
EC numbers: 1.14.16.6 (mandelate 4-monooxygenase)

The same reaction in each source database:
- KEGG R03794 ((S)-2-hydroxy-2-phenylacetate,tetrahydrobiopterin:oxygen oxidoreductase (4-hydroxylating)): (S)-Mandelate + Tetrahydropteridine + Oxygen <=> (S)-4-Hydroxymandelate + 4a-Hydroxy-5,6,7,8-tetrahydropteridine
